One subsystem of yeast-GEM, a genome-scale metabolic model of Saccharomyces cerevisiae S288C, version 9.1.1: 43 reactions and 20 genes.

1. acyl-CoA:sterol acyltransferase (oleoyl-CoA:episterol), ER membrane, EC 2.3.1.26
   oleoyl-CoA + episterol <=> CoA + episteryl oleate  (endoplasmic reticulum membrane)
   Genes: ARE1
   Evidence: PMID 10672016

2. acyl-CoA:sterol acyltransferase (oleoyl-CoA:ergosterol), ER membrane, EC 2.3.1.26
   oleoyl-CoA + ergosterol => CoA + ergosteryl oleate  (endoplasmic reticulum membrane)
   Genes: ARE1 or ARE2
   Evidence: PMID 10672016
   Note: rxnDirection curated (PR #227)

3. acyl-CoA:sterol acyltransferase (oleoyl-CoA:fecosterol), ER membrane, EC 2.3.1.26
   oleoyl-CoA + fecosterol <=> CoA + fecosteryl oleate  (endoplasmic reticulum membrane)
   Genes: ARE1
   Evidence: PMID 10672016

4. acyl-CoA:sterol acyltransferase (oleoyl-CoA:lanosterol), ER membrane, EC 2.3.1.26
   oleoyl-CoA + lanosterol => CoA + lanosteryl oleate  (endoplasmic reticulum membrane)
   Genes: ARE1
   Evidence: PMID 10672016
   Note: rxnDirection curated (PR #227)

5. acyl-CoA:sterol acyltransferase (oleoyl-CoA:zymosterol), ER membrane, EC 2.3.1.26
   oleoyl-CoA + zymosterol <=> CoA + zymosteryl oleate  (endoplasmic reticulum membrane)
   Genes: ARE1
   Evidence: PMID 10672016

6. acyl-CoA:sterol acyltransferase (palmitoleoyl-CoA:episterol), ER membrane, EC 2.3.1.26
   palmitoleoyl-CoA(4-) + episterol <=> CoA + episteryl palmitoleate  (endoplasmic reticulum membrane)
   Genes: ARE1
   Evidence: PMID 10672016

7. acyl-CoA:sterol acyltransferase (palmitoleoyl-CoA:ergosterol), ER membrane, EC 2.3.1.26
   palmitoleoyl-CoA(4-) + ergosterol <=> CoA + ergosteryl palmitoleate  (endoplasmic reticulum membrane)
   Genes: ARE1 or ARE2
   Evidence: PMID 10672016

8. acyl-CoA:sterol acyltransferase (palmitoleoyl-CoA:fecosterol), ER membrane, EC 2.3.1.26
   palmitoleoyl-CoA(4-) + fecosterol <=> CoA + fecosteryl palmitoleate  (endoplasmic reticulum membrane)
   Genes: ARE1
   Evidence: PMID 10672016

9. acyl-CoA:sterol acyltransferase (palmitoleoyl-CoA:lanosterol), ER membrane, EC 2.3.1.26
   palmitoleoyl-CoA(4-) + lanosterol <=> CoA + lanosteryl palmitoleate  (endoplasmic reticulum membrane)
   Genes: ARE1
   Evidence: PMID 10672016

10. acyl-CoA:sterol acyltransferase (palmitoleoyl-CoA:zymosterol), ER membrane, EC 2.3.1.26
   palmitoleoyl-CoA(4-) + zymosterol <=> CoA + zymosteryl palmitoleate  (endoplasmic reticulum membrane)
   Genes: ARE1
   Evidence: PMID 10672016

11. C-s24 sterol reductase, EC 1.3.1.71
   ergosta-5,7,22,24(28)-tetraen-3beta-ol + H+ + NADPH => ergosterol + NADP(+)  (endoplasmic reticulum)
   Genes: ERG4

12. lanosterol synthase, EC 5.4.99.7
   (S)-2,3-epoxysqualene => lanosterol  (cytoplasm)
   Genes: ERG7

13. cytochrome P450 lanosterol 14-alpha-demethylase (NADP), EC 1.14.13.70, 1.6.2.4
   2 H+ + lanosterol + 3 NADPH + 3 oxygen => 4,4-dimethyl-5alpha-cholesta-8,14,24-trien-3beta-ol + formate + 4 H2O + 3 NADP(+)  (cytoplasm)
   Genes: ERG11 and NCP1
   Evidence: PMID 10622712

14. C-14 sterol reductase, EC 1.3.1.70
   4,4-dimethyl-5alpha-cholesta-8,14,24-trien-3beta-ol + H+ + NADPH => 14-demethyllanosterol + NADP(+)  (cytoplasm)
   Genes: ERG24

15. C-4 sterol methyl oxidase (4,4-dimethylzymosterol), EC 1.14.13.72
   14-demethyllanosterol [cytoplasm] + 5 H+ [cytoplasm] + 3 oxygen [cytoplasm] + 6 ferrocytochrome b5 [endoplasmic reticulum membrane] => 4beta-methylzymosterol-4alpha-carboxylic acid [cytoplasm] + 4 H2O [cytoplasm] + 6 ferricytochrome b5 [endoplasmic reticulum membrane]
   Genes: ERG25
   Note: model.S(601,217) curated (PR #222)

16. C-3 sterol dehydrogenase (4-methylzymosterol), EC 1.1.1.170
   4beta-methylzymosterol-4alpha-carboxylic acid + NAD => 3-dehydro-4-methylzymosterol + CO2 + NADH  (cytoplasm)
   Genes: ERG26
   Note: model.S(601,211) curated (PR #222)

17. C-3 sterol keto reductase (4-methylzymosterol), EC 1.1.1.270
   3-dehydro-4-methylzymosterol + H+ + NADPH => 4alpha-methylzymosterol + NADP(+)  (cytoplasm)
   Genes: ERG27

18. C-4 methyl sterol oxidase, EC 1.14.13.72
   4alpha-methylzymosterol + H+ + NADPH + oxygen => H2O + NADP(+) + zymosterol intermediate 1a  (cytoplasm)
   Genes: ERG25

19. C-3 sterol dehydrogenase, EC 1.1.1.170
   NADP(+) + zymosterol intermediate 1c => CO2 + NADPH + zymosterol intermediate 2  (cytoplasm)
   Genes: ERG26
   Evidence: PMID 22194828
   Note: model.S(601,210) curated (PR #222)

20. C-3 sterol keto reductase (zymosterol), EC 1.1.1.270
   H+ + NADPH + zymosterol intermediate 2 => NADP(+) + zymosterol  (cytoplasm)
   Genes: ERG27

21. S-adenosyl-methionine delta-24-sterol-c-methyltransferase, EC 2.1.1.41
   S-adenosyl-L-methionine + zymosterol => fecosterol + H+ + S-adenosyl-L-homocysteine  (cytoplasm)
   Genes: ERG6

22. C-8 sterol isomerase, EC 5.-.-.-
   fecosterol => episterol  (cytoplasm)
   Genes: ERG2

23. C-5 sterol desaturase, EC 1.14.19.20
   episterol + H+ + NADPH + oxygen => ergosta-5,7,24(28)-trien-3beta-ol + 2 H2O + NADP(+)  (cytoplasm)
   Genes: ERG3

24. C-22 sterol desaturase (NADP), EC 1.14.19.41
   ergosta-5,7,24(28)-trien-3beta-ol + H+ + NADPH + oxygen => ergosta-5,7,22,24(28)-tetraen-3beta-ol + 2 H2O + NADP(+)  (cytoplasm)
   Genes: ERG5

25. cholestenol delta-isomerase, lumped reaction
   oxygen + S-adenosyl-L-methionine + zymosterol => ergosta-5,7,22,24(28)-tetraen-3beta-ol + H+ + 2 H2O + S-adenosyl-L-homocysteine  (cytoplasm)

26. C-4 methyl sterol oxidase, EC 1.14.13.72
   H+ + NADPH + oxygen + zymosterol intermediate 1a => 2 H2O + NADP(+) + zymosterol intermediate 1b  (cytoplasm)
   Genes: ERG25

27. C-4 methyl sterol oxidase, EC 1.14.13.72
   NADPH + oxygen + zymosterol intermediate 1b => H2O + NADP(+) + zymosterol intermediate 1c  (cytoplasm)
   Genes: ERG25
   Evidence: PMID 22194828
   Note: model.S(601,216) curated (PR #222)

28. squalene epoxidase (NAD), EC 1.14.14.17
   H+ + NADH + oxygen + squalene => (S)-2,3-epoxysqualene + H2O + NAD  (endoplasmic reticulum)
   Genes: ERG1
   Evidence: PMID 10622712

29. squalene epoxidase (NADP), EC 1.14.14.17
   H+ + NADPH + oxygen + squalene => (S)-2,3-epoxysqualene + H2O + NADP(+)  (endoplasmic reticulum)
   Genes: ERG1
   Evidence: PMID 10622712

30. squalene synthase, EC 2.5.1.21
   2 farnesyl diphosphate + H+ + NADPH => 2 diphosphate + NADP(+) + squalene  (cytoplasm)
   Genes: ERG9

31. UDP-glucose:ergosterol glucosyltransferase, EC 2.4.1.173
   ergosterol + UDP-D-glucose => ergosterol 3-beta-D-glucoside + H+ + UDP  (cytoplasm)
   Genes: ATG26
   Evidence: PMID 10224056

32. ergosteryl ester hydrolase (16:1), lipid particle, EC 3.1.1.13
   ergosteryl palmitoleate + H2O => ergosterol + H+ + palmitoleate  (lipid particle)
   Genes: TGL1 or YEH1
   Evidence: PMID 16835446, 14640980

33. ergosteryl ester hydrolase (18:1), lipid particle, EC 3.1.1.13
   H2O + ergosteryl oleate => ergosterol + H+ + oleate  (lipid particle)
   Genes: TGL1 or YEH1
   Evidence: PMID 16835446, 14640980

34. episteryl ester hydrolase (16:1), lipid particle, EC 3.1.1.13
   H2O + episteryl palmitoleate => H+ + palmitoleate + episterol  (lipid particle)
   Genes: YEH1
   Evidence: PMID 16835446

35. episteryl ester hydrolase (18:1), lipid particle, EC 3.1.1.13
   H2O + episteryl oleate => H+ + oleate + episterol  (lipid particle)
   Genes: YEH1
   Evidence: PMID 16835446

36. fecosteryl ester hydrolase (16:1), lipid particle, EC 3.1.1.13
   H2O + fecosteryl palmitoleate => fecosterol + H+ + palmitoleate  (lipid particle)
   Genes: YEH1
   Evidence: PMID 16835446

37. fecosteryl ester hydrolase (18:1), lipid particle, EC 3.1.1.13
   H2O + fecosteryl oleate => fecosterol + H+ + oleate  (lipid particle)
   Genes: YEH1
   Evidence: PMID 16835446

38. lanosteryl ester hydrolase (16:1), lipid particle, EC 3.1.1.13
   H2O + lanosteryl palmitoleate => H+ + palmitoleate + lanosterol  (lipid particle)
   Genes: YEH1
   Evidence: PMID 16835446

39. lanosteryl ester hydrolase (18:1), lipid particle, EC 3.1.1.13
   H2O + lanosteryl oleate => H+ + oleate + lanosterol  (lipid particle)
   Genes: YEH1
   Evidence: PMID 16835446

40. zymosteryl ester hydrolase (16:1), lipid particle, EC 3.1.1.13
   H2O + zymosteryl palmitoleate => H+ + zymosterol + palmitoleate  (lipid particle)
   Genes: YEH1
   Evidence: PMID 16835446

41. zymosteryl ester hydrolase (18:1), lipid particle, EC 3.1.1.13
   H2O + zymosteryl oleate => H+ + zymosterol + oleate  (lipid particle)
   Genes: YEH1
   Evidence: PMID 16835446

42. zymosteryl ester hydrolase (16:1), cell envelope, EC 3.1.1.13
   H2O + zymosteryl palmitoleate => H+ + zymosterol + palmitoleate  (cell envelope)
   Genes: YEH2
   Evidence: PMID 15632184

43. zymosteryl ester hydrolase (18:1), cell envelope, EC 3.1.1.13
   H2O + zymosteryl oleate => H+ + zymosterol + oleate  (cell envelope)
   Genes: YEH2
   Evidence: PMID 15632184

Subsystem: Steroid biosynthesis